Bilastine H1 Antihistamine Smooth Muscle Relaxation Action Pathway (SMP0174932, PW176618)

Organism: Homo sapiens
Category: Metabolite Pathway / Drug Action

Summary
Bilastine is a peripheral histamine H1-antagonist used to treat seasonal allergic rhinitis and chronic spontaneous urticaria. H1-antihistamines interfere with the agonist action of histamine at the H1 receptor and are administered to attenuate inflammatory process in order to treat conditions such as allergic rhinitis, allergic conjunctivitis, and urticaria. H1-antihistamines act on H1 receptors in T-cells to inhibit the immune response, in blood vessels to constrict dilated blood vessels, and in smooth muscles of lungs and intestines to relax those muscles. H1-antihistamines interfere with the agonist action of histamine at the H1 receptor and are administered to attenuate inflammatory process in order to treat conditions such as allergic rhinitis, allergic conjunctivitis, and urticaria. H1-antihistamines act on H1 receptors in T-cells to inhibit the immune response, in blood vessels to constrict dilated blood vessels, and in smooth muscles of lungs and intestines to relax those muscles. Allergies causes blood vessel dilation which causes swelling (edema) and fluid leakage. Bilastine also inhibits the H1 histamine receptor on bronchiole smooth muscle myocytes. This normally activates the Gq signalling cascade which activates phospholipase C which catalyzes the production of Inositol 1,4,5-trisphosphate (IP3) and Diacylglycerol (DAG). Because of the inhibition, IP3 doesn't activate the release of calcium from the sarcoplasmic reticulum, and DAG doesn't activate the release of calcium into the cytosol of the endothelial cell. This causes a low concentration of calcium in the cytosol, and it, therefore, cannot bind to calmodulin.Calcium bound calmodulin is required for the activation of myosin light chain kinase. This prevents the phosphorylation of myosin light chain 3, causing an accumulation of myosin light chain 3. This causes muscle relaxation, opening up the bronchioles in the lungs, making breathing easier.

Proteins
Protein kinase C alpha type (PRKCA, P17252); Myosin light chain kinase, smooth muscle (MYLK, Q15746); Histamine H1 receptor (HRH1, P35367); Voltage-dependent P/Q-type calcium channel subunit alpha-1A (CACNA1A, O00555); Voltage-dependent L-type calcium channel subunit beta-1 (CACNB1, Q02641); Voltage-dependent calcium channel subunit alpha-2/delta-2 (CACNA2D2, Q9NY47); Inositol 1,4,5-trisphosphate receptor type 1 (ITPR1, Q14643); Myosin light chain 3 (MYL3, P08590); Calmodulin-1 (CALM1, P0DP23); Phospholipase; Calmodulin; Kinase

Genes in the diagram
GNAQ, PLCB1, PPP1CB

Compounds and other labels in the diagram
Bilastine; Calcium; diacylglycerol; Histamine; Inhibition; Inositol 1,4,5-trisphosphate; Magnesium; Manganese; Phosphatidylinositol 4,5-bisphosphate; Protein

References
PMID 29126136, PMID 17139284, PMID 17016423, PMID 26499181, PMID 6387510, PMID 6385987, PMID 7925473, PMID 12508121, PMID 3417683, PMID 3357795, PMID 2789520, PMID 11118617, PMID 10760467, PMID 9628581, PMID 10198165